CCL18 (chemokine (C-C motif) ligand 18 (pulmonary and activation-regulated))
Signalling relations curated in SPIKE. Organism: Homo sapiens.

Interacts with: CCR5 (Y2H) [PMID 17145710]; CRMP1 (IP) [PMID 16169070]; EEF1A1 (IP) [PMID 16169070]; TP53 (IP) [PMID 16169070, 16713569]; TLE1 (IP) [PMID 16169070]; ERG28 (IP) [PMID 16169070]; UNC119 (IP) [PMID 16169070]